A human disease entry

## Genes
* SERPING1 (serpin family G member 1)
* C4BPA (complement component 4 binding protein alpha)
* C4BPB (complement component 4 binding protein beta)
* CFI (complement factor I)
* CD55 (CD55 molecule (Cromer blood group))
* CD59 (CD59 molecule (CD59 blood group))

## Pathways
* Complement and coagulation cascades (hsa04610)

## Networks
* Complement cascade (nt06513)
* Coagulation cascade (nt06514)

## Drugs
* Pozelimab

The disease described above: Complement regulatory protein defects
KEGG disease H00106
Category: Primary immunodeficiency

To prevent undesirable complement activation, host tissues express a number of complement regulatory proteins (CRPs). They include C1 inhibitor (C1-INH, also termed SERPING1), C4 binding protein (C4BP), Factor I, decay accelerating factor (DAF), CD59, and so on. C1-INH (SERPING1) deficiency can be genetic or acquired, and this causes an episodic, local increase in vascular permeability in the subcutaneous and submucosal layers, identified as angioedema (hereditary or acquired). Genetic deficiency of C4BP has only been reported in one individual who developed an illness with similarities to Behcet's syndrome. Heterozygous mutations within the Factor I gene have been recently identified in individuals with atypical hemolytic uremic syndrome (aHUS), while homozygous deficiency of Factor I is an unusual feature. Factor I-deficient patients present high susceptibility to respiratory tract infections and meningitis. Kidney impairment and autoimmune disorders have also been observed. Only a single case of CD59 deficiency has been reported and this individual developed a paroxysmal nocturnal haemoglobinuria(PNH)-like illness. In contrast, deficiency of DAF is not associated with haemolytic anaemia.

## Parent group
* Disorders of innate immunity
* Primary immunodeficiency disease

## Subgroups
* C1 inhibitor deficiency (hereditary angioedema)
* C4 binding protein alpha deficiency
* C4 binding protein beta deficiency
* Factor I deficiency
* Decay-accelerating factor (CD55) deficiency
* CD59 deficiency

## Classification
* Human diseases in ICD-11 classification > 04 Diseases of the immune system > Primary immunodeficiencies > 4A00  Primary immunodeficiencies due to disorders of innate immunity
* Pathway-based classification of diseases > Immune system > nt06513  Complement cascade
* Pathway-based classification of diseases > Immune system > nt06514  Coagulation cascade

## Cross-references
* ICD-11: 4A00.1Y
* MeSH: D056829 C565168 C572568 C567355
* OMIM: 120790 106100 610984 612300

## References
* Botto M et al. Complement in human diseases: Lessons from complement deficiencies. Mol Immunol 46:2774-83 (2009) doi:10.1016/j.molimm.2009.04.029
* Cugno M et al. C1-inhibitor deficiency and angioedema: molecular mechanisms and clinical progress. Trends Mol Med 15:69-78 (2009) doi:10.1016/j.molmed.2008.12.001
* Ponce-Castro IM et al. Molecular characterization of Complement Factor I deficiency in two Spanish families. Mol Immunol 45:2764-71 (2008) doi:10.1016/j.molimm.2008.02.008
* Kumar A et al. Current perspectives on primary immunodeficiency diseases. Clin Dev Immunol 13:223-59 (2006) doi:10.1080/17402520600800705
* Geha RS et al. Primary immunodeficiency diseases: an update from the International Union of Immunological Societies Primary Immunodeficiency Diseases Classification Committee. J Allergy Clin Immunol 120:776-94 (2007) doi:10.1016/j.jaci.2007.08.053
